MNXR184211: reaction in the MetaNetX namespace

Reaction: (2S)-ethylmalonyl-CoA (MNXM1104259) + 2 malonyl-CoA (MNXM1106093) + 7 NADPH (MNXM738702) = 8 CO2 (MNXM13) + 7 NADP(+) (MNXM5) + 8 CoA (MNXM727276) + tylactone (MNXM7854) + 3 H2O (WATER)
Not balanced or not checked.

The same reaction in each source database:
- ModelSEED rxn41716: 7 NADPH + 15 H+ + 2 Malonyl-CoA + Ethylmalonyl-CoA = 3 H2O + 7 NADP + 8 CoA + 8 CO2 + Tylactone
